Type: protein
Organism: Homo sapiens

Targets:
1. [this protein] up-regulates RELA (indirect). PMID 14767066
2. [this protein] down-regulates DDB2 (indirect). PMID 18806262
3. [this protein] down-regulates NFKBIA (indirect). PMID 14767066
4. [this protein] up-regulates ATF6 by phosphorylation. PMID 12076252
5. [this protein] up-regulates ELK4 by phosphorylation. PMID 9130707
6. [this protein] up-regulates PPP2CA by phosphorylation. PMID 11259586
7. [this protein] down-regulates CDC25B by phosphorylation. PMID 11333986
8. [this protein] down-regulates CEBPA by phosphorylation. PMID 19544470
9. [this protein] down-regulates ETV6 by phosphorylation. PMID 12435397
10. [this protein] down-regulates KHSRP by phosphorylation. PMID 16364914

Regulator: PCSK7
Identifier: Q16549
Protein name: Proprotein convertase subtilisin/kexin type 7